Ibandronate Action Pathway
Source: PathBank, through Pathway Commons. Organism: Homo sapiens.
These relations were computed from reaction records, so a cited paper may support only one of the underlying steps.

Relations between its molecules:
ACAT1 catalyses a step that precedes the step catalysed by ACAT2 [PMID 5725512, 15733928, 17371050]; HMGCS2 [PMID 676035, 3709573, 5725512, 7893153, 11479731, 17371050].
ACAT2 catalyses a step that precedes the step catalysed by ACAT1 [PMID 5725512, 15733928, 17371050]; HMGCS2 [PMID 1358203, 7893153, 15733928].
CYP51A1 catalyses a step that precedes the step catalysed by TM7SF2 [PMID 2007571, 3771545, 8619637, 11969204, 12618959, 16784888 and 1 more].
DHCR24 catalyses a step that precedes the step catalysed by CYP51A1, MSMO1; EBP [PMID 10391218, 10391219, 11519011, 14404284, 17984220, 19520779 and 2 more]; SC5D [PMID 3037232, 10344195, 10786622, 11519011, 12189593, 17984220 and 2 more].
EBP catalyses a step that precedes the step catalysed by DHCR24 [PMID 3037232, 9894009, 10391219, 11519011, 12133002, 17984220 and 2 more]; SC5D [PMID 2422166, 3997841, 9291139, 9894009, 10344195, 10391218 and 8 more].
FDFT1 catalyses a step that precedes the step catalysed by SQLE [PMID 7864626, 10666321, 10896663].
FDPS catalyses a step that precedes the step catalysed by GGPS1 [PMID 7295734, 9741684, 10026212, 16684881, 16698791, 33246356].
GGPS1 catalyses a step that precedes the step catalysed by FDPS [PMID 7295734, 9741684, 10026212, 16684881, 16698791, 33246356].
HMGCS2 catalyses a step that precedes the step catalysed by ACAT1 [PMID 676035, 3709573, 5725512, 7893153, 11479731, 17371050]; ACAT2 [PMID 1358203, 7893153, 15733928].
LSS catalyses a step that precedes the step catalysed by CYP51A1 [PMID 2007571, 3771545, 5918048, 8593458, 8619637, 11969204 and 2 more]; DHCR24 [PMID 1577721, 3356951, 3746668, 5918048, 8593458, 14404284 and 3 more].
MSMO1 catalyses a step that precedes the step catalysed by NSDHL [PMID 240818, 4401584, 7228857, 8663358, 10710235, 12829805 and 1 more].
MVD catalyses a step that precedes the step catalysed by FDPS [PMID 7295734, 8188698, 8626466, 9741684, 10026212, 16684881 and 2 more]; GGPS1 [PMID 6833883, 8626466, 9741684, 10026212, 16684881, 16698791 and 6 more].
NSDHL catalyses a step that precedes the step catalysed by HSD17B7 [PMID 4401584, 10710235, 11969204, 12829805, 14506130].
SC5D catalyses a step that precedes the step catalysed by DHCR24, EBP.
SQLE catalyses a step that precedes the step catalysed by LSS [PMID 5918048, 8593458, 10666321, 14766201].
TM7SF2 catalyses a step that precedes the step catalysed by DHCR24; MSMO1 [PMID 16784888].
4a-Carboxy-4b-methyl-5a-cholesta-8,24-dien-3b-ol is consumed under control of NSDHL.
Coenzyme A is consumed under control of ACAT1, ACAT2.
Each of acetoacetyl-CoA, acetyl-CoA is consumed under control of ACAT1, ACAT2, HMGCS2.
water is consumed under control of HMGCS2.
squalene is consumed under control of SQLE [PMID 10666321].
(S)-2,3-epoxysqualene is consumed under control of LSS [PMID 5918048, 8593458, 14766201, 17925399, 17925400, 18830876 and 1 more].
(3S)-3-hydroxy-3-methylglutaryl-CoA is consumed under control of HMGCR [PMID 2991281, 6833883, 17015489, 18216769].
hexadecanoic acid is consumed under control of LIPA, SOAT1.
(R)-5-diphosphomevalonic acid is consumed under control of MVD [PMID 6833883, 8188698, 8626466, 17015489, 18216769].
prenyl diphosphate is consumed under control of FDPS, GGPS1 [PMID 9741684, 10026212, 16684881, 33246356]; IDI1.
cholesterol is consumed under control of DHCR24, LIPA; SOAT1 [PMID 8049197, 8407899, 9020103, 9756920, 9857049, 10438503 and 4 more].
5alpha-cholesta-7,24-dien-3beta-ol is consumed under control of DHCR24 [PMID 3037232, 11519011, 17984220, 19520779, 19520780].
lanosterol is consumed under control of CYP51A1 [PMID 2007571, 3771545, 8619637, 11969204, 18694951, 20149798]; DHCR24 [PMID 1577721, 3356951, 3746668, 14404284, 23050906, 24095826].
isopentenyl diphosphate is consumed under control of FDPS, GGPS1, IDI1.
5alpha-cholest-7-en-3beta-ol is consumed under control of DHCR24; EBP [PMID 11111101]; SC5D [PMID 10344195, 10786622, 12189593, 12812989, 14404284, 26114596].
geranyl diphosphate is consumed under control of FDPS, GGPS1 [PMID 9741684, 10026212, 16684881].
2-trans,6-trans-farnesyl diphosphate is consumed under control of FDFT1.
(R)-5-phosphomevalonic acid is consumed under control of PMVK.
desmosterol is consumed under control of DHCR24 [PMID 6833883, 11519011, 17015489, 17984220, 18216769, 19520779 and 2 more].
cholesta-5,7-dien-3beta-ol is consumed under control of DHCR24, EBP, SC5D.
4,4-dimethyl-5alpha-cholesta-8,14,24-trien-3beta-ol is consumed under control of TM7SF2 [PMID 12618959, 16784888].
zymosterol is consumed under control of DHCR24 [PMID 11519011, 14404284, 17984220, 19520779, 19520780, 26114596]; EBP [PMID 2422166, 9894009, 10391218, 10391219, 12133002].
14-demethyllanosterol is consumed under control of DHCR24, MSMO1.
mevalonic acid is consumed under control of MVK [PMID 9392419].
Each of 7-dehydrodesmosterol, 24,25-dihydrolanosterol is consumed under control of DHCR24.
3-Keto-4-methylzymosterol is consumed under control of HSD17B7.
4a-Carboxy-4b-methyl-5a-cholesta-8,24-dien-3b-ol is used to produce 3-Keto-4-methylzymosterol.
Coenzyme A is used to produce acetyl-CoA.
acetoacetyl-CoA is used to produce (3S)-3-hydroxy-3-methylglutaryl-CoA, Coenzyme A, acetyl-CoA.
acetyl-CoA is used to produce (3S)-3-hydroxy-3-methylglutaryl-CoA, Coenzyme A, acetoacetyl-CoA.
water is used to produce (3S)-3-hydroxy-3-methylglutaryl-CoA, Coenzyme A.
squalene is used to produce (S)-2,3-epoxysqualene [PMID 1964954, 10666321].
(S)-2,3-epoxysqualene is used to produce lanosterol [PMID 5918048, 8593458, 14766201, 17925399, 17925400, 18830876 and 1 more].
(3S)-3-hydroxy-3-methylglutaryl-CoA is used to produce Coenzyme A, mevalonic acid.
hexadecanoic acid is used to produce cholesteryl ester, water.
(R)-5-diphosphomevalonic acid is used to produce isopentenyl diphosphate.
prenyl diphosphate is used to produce isopentenyl diphosphate; geranyl diphosphate [PMID 9741684, 10026212, 16684881, 33246356].
cholesterol is used to produce water; cholesteryl ester [PMID 4335615, 4340992, 8049197, 8407899, 9756920, 9829992 and 7 more]; desmosterol [PMID 11111101].
5alpha-cholesta-7,24-dien-3beta-ol is used to produce 5alpha-cholest-7-en-3beta-ol [PMID 7946524, 17984220, 19520779, 19520780]; 7-dehydrodesmosterol [PMID 3997841, 10344195, 12189593, 12812989].
lanosterol is used to produce 4,4-dimethyl-5alpha-cholesta-8,14,24-trien-3beta-ol [PMID 2007571, 3771545, 7946524, 8619637, 10405341, 11111101 and 2 more]; 24,25-dihydrolanosterol [PMID 14404284, 23050906, 24095826]; formic acid.
isopentenyl diphosphate is used to produce 2-trans,6-trans-farnesyl diphosphate, geranyl diphosphate, prenyl diphosphate.
5alpha-cholest-7-en-3beta-ol is used to produce 5alpha-cholesta-7,24-dien-3beta-ol [PMID 7946524]; 5alpha-cholest-8-en-3beta-ol [PMID 4475632, 5810070, 11111101, 12133002]; cholesta-5,7-dien-3beta-ol [PMID 10344195, 12189593, 12812989, 14404284, 26114596].
geranyl diphosphate is used to produce 2-trans,6-trans-farnesyl diphosphate.
2-trans,6-trans-farnesyl diphosphate is used to produce squalene.
(R)-5-phosphomevalonic acid is used to produce (R)-5-diphosphomevalonic acid.
desmosterol is used to produce cholesterol [PMID 6833883, 11111101, 11519011, 17015489, 17984220, 18216769 and 2 more].
cholesta-5,7-dien-3beta-ol is used to produce 5alpha-cholest-7-en-3beta-ol, 7-dehydrodesmosterol, 8-Dehydrocholesterol, calciol; cholesterol [PMID 9465114, 14404284, 15670717, 26114596].
4,4-dimethyl-5alpha-cholesta-8,14,24-trien-3beta-ol is used to produce 14-demethyllanosterol [PMID 7946524, 9878250, 11969204, 12618959, 16784888].
zymosterol is used to produce 5alpha-cholesta-7,24-dien-3beta-ol [PMID 2422166, 10391218, 10391219]; 5alpha-cholest-8-en-3beta-ol [PMID 9291139, 9638657, 11519011, 12162789, 14404284, 17984220 and 3 more].
14-demethyllanosterol is used to produce 4a-Carboxy-4b-methyl-5a-cholesta-8,24-dien-3b-ol [PMID 6299366, 7430141, 14653780]; 4,4-Dimethyl-5a-cholesta-8-en-3b-ol.
4alpha-methylzymosterol is used to produce zymosterol [PMID 11108725].
mevalonic acid is used to produce (R)-5-phosphomevalonic acid.
7-dehydrodesmosterol is used to produce desmosterol [PMID 9465114, 10329655, 11111101]; cholesta-5,7-dien-3beta-ol.
24,25-dihydrolanosterol is used to produce lanosterol.
3-Keto-4-methylzymosterol is used to produce 4alpha-methylzymosterol.
Each of ACAT1, ACAT2 controls production of Coenzyme A, acetoacetyl-CoA, acetyl-CoA.
CYP51A1 controls production of 4,4-dimethyl-5alpha-cholesta-8,14,24-trien-3beta-ol [PMID 2007571, 3771545, 8619637, 11969204, 20149798]; formic acid.
DHCR24 controls production of 4,4-Dimethyl-5a-cholesta-8-en-3b-ol, 5alpha-cholesta-7,24-dien-3beta-ol, 7-dehydrodesmosterol, cholesta-5,7-dien-3beta-ol, desmosterol, lanosterol; cholesterol [PMID 6833883, 11519011, 17015489, 17984220, 18216769, 19520779 and 2 more]; 5alpha-cholest-8-en-3beta-ol [PMID 11519011, 14404284, 17984220, 19520779, 19520780, 26114596]; 5alpha-cholest-7-en-3beta-ol [PMID 3037232, 11519011, 17984220, 19520779, 19520780]; 24,25-dihydrolanosterol [PMID 1577721, 3356951, 3746668, 14404284, 23050906, 24095826].
EBP controls production of cholesterol; 5alpha-cholesta-7,24-dien-3beta-ol [PMID 2422166, 9894009, 10391218, 10391219, 12133002]; 5alpha-cholest-8-en-3beta-ol [PMID 11111101].
FDFT1 controls production of squalene [PMID 1318747, 7864626, 10896663].
Each of FDPS, GGPS1 controls production of geranyl diphosphate [PMID 9741684, 10026212, 16684881, 33246356]; 2-trans,6-trans-farnesyl diphosphate.
HMGCR controls production of Coenzyme A, mevalonic acid.
HMGCS2 controls production of Coenzyme A; (3S)-3-hydroxy-3-methylglutaryl-CoA [PMID 1358203, 7893153, 11479731].
HSD17B7 controls production of 4alpha-methylzymosterol [PMID 12829805].
IDI1 controls production of prenyl diphosphate [PMID 8806705]; isopentenyl diphosphate.
LIPA controls production of cholesteryl ester, water.
LSS controls production of lanosterol [PMID 5918048, 8593458, 14766201, 17925399, 17925400, 18830876 and 1 more].
MSMO1 controls production of 4a-Carboxy-4b-methyl-5a-cholesta-8,24-dien-3b-ol.
MVD controls production of isopentenyl diphosphate.
MVK controls production of (R)-5-phosphomevalonic acid.
NSDHL controls production of 3-Keto-4-methylzymosterol.
PMVK controls production of (R)-5-diphosphomevalonic acid [PMID 6833883, 11111079, 14729858, 16519518, 17015489, 18216769].
SC5D controls production of 5alpha-cholest-7-en-3beta-ol; cholesta-5,7-dien-3beta-ol [PMID 10344195, 10786622, 12189593, 12812989, 14404284, 26114596].
SOAT1 controls production of water; cholesteryl ester [PMID 8049197, 8407899, 9756920, 10438503, 11584272, 15850387 and 2 more].
SQLE controls production of (S)-2,3-epoxysqualene [PMID 10666321].
TM7SF2 controls production of 14-demethyllanosterol [PMID 12618959, 16784888].
Coenzyme A reacts with acetoacetyl-CoA.
acetoacetyl-CoA reacts with acetyl-CoA, water.
acetyl-CoA reacts with water.
hexadecanoic acid reacts with cholesterol.
prenyl diphosphate reacts with isopentenyl diphosphate.
isopentenyl diphosphate reacts with geranyl diphosphate.

Genes (23): ACAT1, ACAT2, CYP51A1, DHCR24, EBP, FDFT1, FDPS, GGPS1, HMGCR, HMGCS2, HSD17B7, IDI1, LIPA, LSS, MSMO1, MVD, MVK, NSDHL, PMVK, SC5D, SOAT1, SQLE, TM7SF2
Small molecules (35): (3S)-3-hydroxy-3-methylglutaryl-CoA; (R)-5-diphosphomevalonic acid; (R)-5-phosphomevalonic acid; (S)-2,3-epoxysqualene; 14-demethyllanosterol; 2-trans,6-trans-farnesyl diphosphate; 24,25-dihydrolanosterol; 3-Keto-4-methylzymosterol; 4,4-Dimethyl-5a-cholesta-8-en-3b-ol; 4,4-dimethyl-5alpha-cholesta-8,14,24-trien-3beta-ol; 4a-Carboxy-4b-methyl-5a-cholesta-8,24-dien-3b-ol; 4alpha-methylzymosterol; 5alpha-cholest-7-en-3beta-ol; 5alpha-cholest-8-en-3beta-ol; 5alpha-cholesta-7,24-dien-3beta-ol; 7-dehydrodesmosterol; 8-Dehydrocholesterol; Coenzyme A; acetoacetyl-CoA; acetyl-CoA; calciol; cholesta-5,7-dien-3beta-ol; cholesterol; cholesteryl ester; desmosterol; formic acid; geranyl diphosphate; hexadecanoic acid; isopentenyl diphosphate; lanosterol; mevalonic acid; prenyl diphosphate; squalene; water; zymosterol